Gene network analysis of DE genes in the infected group
Biomarkers for Early Stages of Johne’s Disease Infection and Immunization in Goats. Aubrey Berry, et al. Front Microbiol. 2018;9:2284. PMC6172484, F4

Gene network analysis of DE genes in the infected group. (A) Genes that were significantly up-regulated. (B) Genes that were significantly down-regulated. IL-17A and IL-17F are two homologs in the IL-17 family. Light green lines represent connection between genes co-mentioned in an abstract in published studies, cyan lines represent putative pathway connections found in homologs in other species, black lines represent co-expression in Bos taurus or homologs in other species and pink lines represent experimentally determined association.

Text mining of the figure suggests these Homo sapiens genes: PDE4C, ACER3, CAPN14, TSKU, CAPN13, SYNJ2, CREB3L3, COL1A1, PRKCG, CORO6, THBS2, PLS1, LIF, EOMES, ATP7B, GZMA, IL17F, ATP12A, IL13, MUC1, IL17A, ATP2B3, IL22, TBX21, NKD1, LCA5L
